Type: synthetic organic, approved drug

Targets:
- CoV 3C-like (main) protease (inhibitor, inhibition; pKi 9.6; sars-cov-2; PMID 34726479)
- CoV 3C-like (main) protease (inhibitor, inhibition; pIC50 7.7; sars-cov-2; Value provided at a session by Dafydd Owen (Pfizer) at the ACS Spring 2021 meeting; not yet published)
- CoV 3C-like (main) protease (inhibitor, inhibition; pIC50 7.5; sars-cov-2; PMID 35142215)
- TAS2R1 [TAS2R1] (agonist; human; PMID 37806252)

Ligand: nirmatrelvir